Pathway figure: Apoptosis and necroptosis as host defense strategies to prevent viral infection
Paper: Apoptosis and necroptosis as host defense strategies to prevent viral infection. Megan H. Orzalli, et al. Trends Cell Biol. ;27(11):800-809. PMC5653411, F1
Possible Homo sapiens genes, matched automatically to the figure's text: TRADD, RIPK1, TLR3, CGAS, RIPK3, IRF3, BAX, MAVS, FADD, MLKL

Caption: (Apoptosis) SeV, VSV, EMCV, and AdV activate a RIG-I-dependent signaling cascade resulting in cleavage of caspase-3 and cell death. In contrast, HSV-1 initiates apoptosis through a parallel pathway involving cGAS and STING. TNFR, TLR3/TRIF, and DAI signal through distinct signaling complexes that activate caspase-8. The initial DAI-dependent response requires RIPK3, but RIPK3-independent apoptosis is observed at later times post-receptor engagement. (Necroptosis). TNFR and TLR3/TRIF initiate necroptosis through RIPK1/RIPK3 and RIPK3, respectively. MCMV and IAV activate DAI-dependent necroptosis via RIPK3. Reovirus is sensed by an unknown IFN-inducible factor, which activates RIPK3. HSV-1 ICP6 and HSV-2 ICP10 proteins induce necroptosis by binding to RIPK1/RIPK3. SeV (Sendai virus), VSV (vesicular stomatitis virus), ECMV (encephalomyocarditis virus) HSV-1 (herpes simplex virus 1), MCMV (murine cytomegalovirus), IV (influenza virus), Reovirus (respiratory enteric orphan virus), VV (vaccinia virus).
